Caption: Proposed model of disc lactate metabolic symbiosis. A simplified model of disc lactate-dependent metabolic symbiosis showing the major steps of glucose metabolism starting with (1) glucose uptake via the Glut1 transporter into hypoxic NP cells, (2) conversion of glucose to pyruvate by glycolysis, (3) conversion of pyruvate to lactate by LDH5, (4) export of lactate out of NP cells through MCT4, (5) import of extracellular lactate into the more oxygenated AF cells via the MCT1, (6) conversion of lactate into pyruvate by LDH1, (7) conversion of pyruvate into acetyl-coA by PDH, which is negatively regulated by PDK, and (8) shuttle of acetyl-coA into the TCA cycle to generate precursors for biosynthesis and/or for oxidative phosphorylation to generate ATP. Below NP cell is shown the glycolytic pathway while below AF cell is the TCA cycle. Pyruvate to lactate converting enzyme (LDH-5), lactate exporter (MCT-4), lactate importer (MCT-1), and lactate to pyruvate converting enzyme (LDH-1) are shown. *Denotes the amino acids (green) and TCA metabolites (black) containing 13C derived from the heavy isotope 13C-lactate label. Malate conversion to oxaloacetate is the most thermodynamically unfavorable step in the TCA cycle with the G=+6.7kcalmol
Paper: Lactate oxidative phosphorylation by annulus fibrosus cells: evidence for lactate-dependent metabolic symbiosis in intervertebral discs. Dong Wang, et al. Arthritis Res Ther. 2021;23:145. PMC8139157, F6
Pathway figure: Lactate oxidative phosphorylation by annulus fibrosus cells: evidence for lactate-dependent metabolic symbiosis in intervertebral discs
